CD40
Organism: Homo sapiens
Protein name: Tumor necrosis factor receptor superfamily member 5

Receptors in cell-cell communication lists:
1. CD40LG (CD40 ligand): listed by NicheNet v1, NicheNet v2; most lists have ligand and receptor the other way round